ALGINATE (cpd22251) in ModelSEED biochemistry

formula C30H35O31R2, charge -5; SMILES *O[C@@H]1O[C@@H](C(=O)[O-])[C@@H](O[C@@H]2O[C@H](C(=O)[O-])[C@@H](O[C@@H]3O[C@@H](C(=O)[O-])[C@@H](O[C@@H]4O[C@H](C(=O)[O-])[C@@H](O[C@@H]5O[C@@H](C(=O)[O-])[C@@H](O*)[C@H](O)[C@@H]5O)[C@H](O)[C@@H]4O)[C@H](O)[C@@H]3O)[C@H](O)[C@@H]2O)[C@H](O)[C@@H]1O

Synonyms: (alginate)n; algin; alginic acid

MetaCyc ALGINATE

Formed in:
- H2O [inside] + ATP [inside] + ALGINATE [outside] => ADP [inside] + Phosphate [inside] + H+ [inside] + ALGINATE [inside] (rxn23334, EC 3.6.3.18, 7.5.2.2)
- GDP-D-mannuronate + GDP-guluronate <=> ALGINATE (rxn25878)
- Poly-beta-D-Mannuronate <=> ALGINATE (rxn44849, EC 5.1.3.37)
Consumed in:
- 2 H+ + ALGINATE <=> H2O + Oligosaccharide-With-4-deoxy-D-gluc (rxn23332, EC 4.2.2.3)
- ALGINATE <=> 4-deoxy-alpha-L-erythro-hex-4-enopyranuronate-alpha-L-guluronate (rxn41429, EC 4.2.2.11)
- ALGINATE <=> 4-deoxy-alpha-L-erythro-hex-4-enopyranuronate-beta-D-mannuronate (rxn45982, EC 4.2.2.3)
- Acetic ester + ALGINATE <=> Acetylated-Alginate (rxn48137)